Cell cycle: G2/M phase transition (part 2 of 2)
Organism: Homo sapiens
SIGNOR pathway: SIGNOR-G2-M_transView

Causal relations, from stimulus to outcome:
AKT (protein family) down-regulates SMAD3 by binding.
  Evidence (PMID 15048128; Homo sapiens): Pkb inhibits smad3 by preventing its phosphorylation, binding to smad4 and nuclear translocation. [...] Regulation of smad3 by pkb occurs through a kinase-activity-independent mechanism, resulting in a decrease in smad3-mediated transcription and protection of cells against tgf-beta-induced apoptosis.

AKT (protein family) down-regulates GSK3B by phosphorylation.
  Evidence (PMID 28712664): AKT phosphorylates and inhibits GSK3 in addition to many other substrates including TSC2, FOXO proteins, TBC1D4.

AKT (protein family) stabilizes CDKN1A by phosphorylation at Thr145 (QGRKRRQtSMTDFYH).
  Evidence (PMID 16982699; Homo sapiens): Whereas akt1 phosphorylates p21, inducing its release from cdk2 and cytoplasmic localization as previously described for akt, akt2 binds p21 in the region spanning the t145 site of p21, thus competing with phosphorylation by akt1 and inducing its accumulation in the nucleus. These distinct roles of akt/pkb isoforms in modulating proliferation and p21 have important implications for the development of drugs aimed at inhibiting cancer cell proliferation.[...] We next investigated if phosphorylation of p21-t145 interfered with akt2 binding. As shown in fig. ?Fig.8e8e (right lane), phosphorylation of p21 on t145 effectively prevented akt2 interaction.
  Evidence (PMID 16982699; Homo sapiens): Whereas akt1 phosphorylates p21, inducing its release from cdk2 and cytoplasmic localization as previously described for akt.

AKT (protein family) down-regulates the activity of CDKN1A by binding.
  Evidence (PMID 16982699; Homo sapiens, myoblast): More importantly, the consequences of phosphorylation of either Thr145 or Ser146 are distinct. When p21 is phosphorylated on Thr145, it localizes to the nucleus and results in the disruption of the association between proliferating cell nuclear antigen and p21. Furthermore, phosphorylation of Thr145 promotes stabilization of p21

BUB1 (Mitotic checkpoint serine/threonine-protein kinase BUB1) up-regulates the activity of TP53 by phosphorylation at Ser37 (NVLSPLPsQAMDDLM).
  Evidence (PMID 22852086; Homo sapiens): In addition, purified Bub1 directly phosphorylates p53 on Ser-37 in vitro , possibly inducing cellular senescence [ xref ]. Studies have shown that depletion and inhibition of Aurora A, Aurora B, Plk1, or Bub1 induces cellular senescence or cell death in a p53 dependent or -independent but p73 dependent manner in many different cell types , - ].

BUB1 up-regulates the activity of BUB1 by phosphorylation at Ser969 (FTAKCETsGFQCVEM).
  Evidence (PMID 26658523; in vitro): Conversely, Bub1 is an active kinase regulated by intra-molecular phosphorylation at the P+1 loop.

BUB1 up-regulates Mitotic_checkpoint (phenotype) (indirect).
  Evidence (PMID 20888775; Homo sapiens): The multidomain protein kinases bub1 and bubr1 (mad3 in yeast, worms and plants) are central components of the mitotic checkpoint for spindle assembly (sac)

ABL1 (Tyrosine-protein kinase ABL1) up-regulates ATR by phosphorylation at Tyr310 (FPFEAEAyRNIEPVY), Tyr291 (DTDQLKLyEEPLSKL).
  Evidence (PMID 20798688; Homo sapiens): C-abl can phosphorylate atr on y291 and y310 and this phosphorylation appears to have a positive role in atr activation under genotoxic stress.

ABL1 up-regulates the activity of ABL1 by phosphorylation at Tyr393 (RLMTGDTyTAHAGAK), Tyr393 (FGLSRLMtGDTYTAH).
  Evidence (PMID 8441409; Homo sapiens, leukemia cell): Sh1 domain autophosphorylation of p210 bcr/abl is required for transformation but not growth factor independence.
  Evidence (PMID 11781820; Homo sapiens): Phosphorylation of tyr412 can occur autocatalytically by a trans-mechanism and cause activation of otherwise inactive c-abl, suggesting a positive feedback loop on c-abl activity.
  Evidence (PMID 10964922; Homo sapiens): We demonstrate here that autophosphorylation of ABL1 is intermolecular and stimulates Abl catalytic activity.

ABL1 down-regulates the activity of CDKN1B by phosphorylation at Tyr88 (KGSLPEFyYRPPRPP).
  Evidence (PMID 17254966; in vitro): Lyn and Abl phosphorylate Y88 of p27 in vitro. phosphorylation of Y88 in p27 impaired its ability to inhibit the bound kinase complex

ABL1 down-regulates MDM2 by phosphorylation at Tyr276 (SDEDDEVyQVTVYQA), Tyr405 (STSSSIIySSQEDVK).
  Evidence (PMID 21081495; Homo sapiens): Mdm2 has three known c-abl phosphorylation sites (tyr276, tyr394, and tyr405)these data show that c-abl is important for reducing mdm2 and mdmx protein levels after genotoxic stress and suggest another cellular mechanism for the stabilization and activation of p53.

ABL1 up-regulates RAD51 by phosphorylation.
  Evidence (PMID 10212258; Homo sapiens): C-abl phosphorylates rad51 in vitro and in vivo. In assays using purified components, phosphorylation of rad51 by c-abl enhances complex formation between rad51 and rad52, which cooperates with rad51 in recombination and repair

ABL1 up-regulates the activity of RAD51 by phosphorylation at Tyr315 (ETRICKIyDSPCLPE).
  Evidence (PMID 10212258; Chlorocebus aethiops, COS-7 cell): Mutation of Rad51 Tyr315, but not Tyr205, Tyr191, or Tyr54 to phenylalanine abolished Rad51 tyrosine phosphorylation by c-Abl (Fig. 3 b). These results strongly suggest that c-Abl phosphorylates Rad51 Tyr315 in vivo
  Evidence (PMID 10212258; Homo sapiens): Tyrosine Phosphorylation of Rad51 by ABL1 Enhances the Interaction between Rad51 and Rad52   our studies of Rad51·Rad52 complex formation in vitro and in vivo suggest that the ATM and ABL1-mediated signaling is likely to promote repair given the biochemical evidence that Rad51 acts in concert with Rad52 in homologous recombination
  Evidence (PMID 10212258; Chlorocebus aethiops, COS-7 cell): C-Abl phosphorylates Rad51 in vitro and in vivo. phosphorylation of Rad51 by c-Abl enhances complex formation between Rad51 and Rad52, which cooperates with Rad51 in recombination and repair. c-Abl phosphorylates Rad51 Tyr315
  Evidence (PMID 11684015; Mus musculus, 32D clone3 cell): Phosphorylation of the RAD51 Tyr-315 residue by BCR/ABL appears essential for enhanced DSB repair and drug resistance

ABL1 down-regulates the activity of MDM2 by phosphorylation at Tyr394 (QSQESEDySQPSTSS).
  Evidence (PMID 12110584; Homo sapiens): C-abl binds and phosphorylates mdm2 in vivo and in vitro;phosphorylation of mdm2 by c-abl impairs the inhibition of p53 by mdm2.

ABL1 acts, with unknown effect, on RB1 by phosphorylation at Tyr805 (RIPGGNIyISPLKSP).
  Evidence (PMID 16158058; Homo sapiens, leukemia cell): Rb-induced apoptosis is compromised by abl-catalysed phosphorylation of rb at y805.

ABL1 down-regulates RAD51 by phosphorylation at Tyr54 (HTVEAVAyAPKKELI).
  Evidence (PMID 9461559; Homo sapiens): Here we demonstrate that c-abl interacts constitutively with rad51. We show that c-abl phosphorylates rad51 on tyr-54 in vitro. The results also show that treatment of cells with ionizing radiation induces c-abl-dependent phosphorylation of rad51. Phosphorylation of rad51 by c-abl inhibits the binding of rad51 to dna and the function of rad51 in atp-dependent dna strand exchange reactions.

ABL1 down-regulates the quantity of CDKN1B by phosphorylation at Tyr88 (KGSLPEFyYRPPRPP).
  Evidence (PMID 17254966; Homo sapiens, HEK-293 cell, HeLa cell): A conserved tyrosine residue (Y88) in the Cdk-binding domain of p27 can be phosphorylated by the Src-family kinase Lyn and the oncogene product BCR-ABL

ABL1 up-regulates the activity of RAD52 by phosphorylation at Tyr104 (DLNNGKFyVGVCAFV).
  Evidence (PMID 12379650; Homo sapiens, HEK-293 cell): We show here that c-Abl tyrosine kinase associates with and phosphorylates Rad52 on tyrosine 104. Importantly, the very same site of Rad52 is phosphorylated on exposure of cells to ionizing radiation (IR).
  Evidence (PMID 12379650; Homo sapiens, HEK-293 cell): C-Abl tyrosine kinase associates with and phosphorylates Rad52 on tyrosine 104. he functional significance of c-Abl-dependent phosphorylation of Rad52 is underscored by our findings that cells that express the phosphorylation-resistant Rad52 mutant, in which tyrosine 104 is replaced by phenylalanine, exhibit compromised nuclear foci formation in response to IR.

ABL1 up-regulates the activity of MYC by phosphorylation at Tyr74 (Y-->P).
  Evidence (PMID 23318434; Homo sapiens): Altogether, our data demonstrate that Pin1 and Abl cooperate to enhance the interaction of Myc with p300 and its resulting acetylation. These experiments confirmed that Myc Y74 is phosphorylated by Abl, and provided us with a reagent to detect this form of Myc in cells (see below).

ABL1 up-regulates the activity of HIPK2 by phosphorylation at Tyr367 (TYLQSRYyRAPEIIL).
  Evidence (PMID 25944899; Homo sapiens): The Tyrosine Kinase c-Abl Promotes Homeodomain-interacting Protein Kinase 2 (HIPK2) Accumulation and Activation in Response to DNA Damage

RB1 (Retinoblastoma-associated protein) down-regulates ABL1 by binding.
  Evidence (PMID 8242749; Homo sapiens): A domain in the c-terminus of rb, outside of the a/b pocket, binds to the atp-binding lobe of the c-abl tyrosine kinase, resulting in kinase inhibition.

RB1 down-regulates the activity of E2F1 by binding.
  Evidence (PMID 8255752; Homo sapiens): E2f binds rb. E2f activation domain is the target for rb-induced repression. Rb can silence the 57 residue e2f activation domain. Rb can mask e2f residues involved in the activation process, possibly by mimicking a component of the transcriptional machinery

RB1 up-regulates Cell_cycle_block (phenotype) (indirect).
  Evidence (PMID 21524151; Homo sapiens): Consistent with this, the magnitude of the response (i.e. the fraction of cells undergoing arrest) appears to diminish the closer the cells are to the time of S-phase entry. The existence of a time gap between full pRb phosphorylation and S-phase entry is also consistent with the notion that E2F, once released from pRb, transcriptionally activates factors needed for S-phase entry, a process which likely requires a significant amount of time.

RB1 down-regulates G1/S_transition (phenotype) (indirect).
  Evidence (PMID 21524151; Homo sapiens): In its hypophosphorylated state, pRb binds transcription factors of the E2F family which are required for cell cycle progression. As the level of CyclinD/Cdk4/6 complexes increases, pRb becomes phosphorylated and progression through G1 occurs. At a critical level of phosphorylation, E2F is released from pRb. This activates the transcription of CyclinE which complexes with Cdk2 to fully release pRb repression by further phosphorylation, establishing a positive feedback loop. E2F further promotes the transcription of S-phase genes. Thus, CyclinD/Cdk4/6 and CyclinE/Cdk2 together regulate S-phase entry via phosphorylating pRb, which controls pRb binding to E2F

CDC25A (M-phase inducer phosphatase 1) up-regulates the activity of CyclinD/CDK4 (complex) by dephosphorylation.
  Evidence (PMID 23429262; Homo sapiens, HEK-293 cell): We show that the miRNA-induced silencing of CDC25A increases the tyrosine phosphorylation status of CDK4/6 cyclin-dependent kinases which, in turn, abolishes CDK4/6 capacity to associate with D-type cyclins. This prevents CDK4/6 kinases' activation, impairs downstream events such as cyclin E stimulation and sequesters cells in early G1.

CDC25A up-regulates the activity of CyclinE/CDK2 (complex) by dephosphorylation.
  Evidence (PMID 11154267; Homo sapiens, MCF-7 cell): Cyclin E-Cdk2 complexes from p16INK4a-expressing MCF-7 cells are activated in vitro and in vivo by Cdc25A

BRCA1 (Breast cancer type 1 susceptibility protein) destabilizes AKT (protein family) by ubiquitination.
  Evidence (PMID 19074868; Mus musculus, MEF cell): The BRCA1-BRCT domains bind to phosphorylated AKT (pAKT) and lead to its ubiquitination toward protein degradation

BRCA1 increases the expression of ATM by transcriptional regulation (indirect).
  Evidence (PMID 22832221; Homo sapiens, prostate gland cancer cell): Brca1/e2f1/ctipbinding to atm promoter activates atm transcription.

BRCA1 increases the expression of CDKN1B by transcriptional regulation (indirect).
  Evidence (PMID 16331276; Homo sapiens, breast cancer cell): We identified a foxa1 binding site within the brca1-responsive element of the p27(kip1) promoter and showed that foxa1 activated the promoter alone and in conjunction with brca1.

BRCA1 up-regulates DNA_repair (phenotype) (indirect).
  Evidence (PMID 15549093): The BRCA1 protein also contributes to cell-cycle arrest and DNA repair by homologous recombination

BRCA1 up-regulates Cell_cycle_block (phenotype) (indirect).
  Evidence (PMID 15549093): The BRCA1 protein also contributes to cell-cycle arrest and DNA repair by homologous recombination

BRCA1 up-regulates the activity of MRE11/RAD50/NBS1 (complex) by binding.
  Evidence (PMID 10426999): BRCA1 encodes a tumor suppressor that is mutated in familial breast and ovarian cancers. Here, it is shown that BRCA1 interacts in vitro and in vivo with hRad50, which forms a complex with hMre11 and p95/nibrin. Upon irradiation, BRCA1 was detected in discrete foci in the nucleus, which colocalize with hRad50.  These data suggest that BRCA1 is important for the cellular responses to DNA damage that are mediated by the hRad50-hMre11-p95 complex.

CDKN1A (Cyclin-dependent kinase inhibitor 1) up-regulates the activity of RB1 (indirect).
  Evidence (PMID 10439039; Homo sapiens): P21 may inhibit cell cycle progression by preventing the phosphorylation of prb.

CDKN1A down-regulates the activity of CyclinB/CDK1 (complex) by binding.
  Evidence (PMID 10913154): P21 Inhibits Thr161 Phosphorylation of Cdc2 to Enforce the G2 DNA Damage Checkpoint The cyclin-dependent kinase inhibitor p21 is required for a sustained G2 arrest after activation of the DNA damage checkpoint. Here we have addressed the mechanism by which p21 can contribute to this arrest in G2. We show that p21 blocks the activating phosphorylation of Cdc2 on Thr161

CDKN1A up-regulates Cell_cycle_block (phenotype) (indirect).
  Evidence (PMID 24470334; Homo sapiens): The cell cycle regulator p21 is induced early in myoblast differentiation and functions to block cell cycle progression

CDKN1A down-regulates the activity of CyclinE/CDK2 (complex) by binding.
  Evidence (PMID 11154267; Homo sapiens, MCF-7 cell): Overexpression of p16INK4a in cells with functional pRb results in inhibition of both Cdk4- and Cdk6-associated kinase activity and pRb phosphorylation, with subsequent cell cycle arrest (46, 50). In addition, inhibition of D cyclin-Cdk4 complex formation by p16INK4a prevents sequestration of p21Cip1 and p27Kip1 by these complexes in early G1, leading to suppression of cyclin E-Cdk2 activity

CDKN1B (Cyclin-dependent kinase inhibitor 1B) up-regulates Cell_cycle_block (phenotype) (indirect).
  Evidence (PMID 18423396; Homo sapiens): Moreover, expression of p27(kip1), an inhibitor of the cell cycle, was down regulated in an akt1/pkbalpha-specific manner during adipocytedifferentiation.

CDKN1B down-regulates the activity of CyclinE/CDK2 (complex) by binding.
  Evidence (PMID 17409098; Homo sapiens): P27, an important cell cycle regulator, blocks the g(1)/s transition in cells by binding and inhibiting cdk2/cyclin a and cdk2/cyclin e complexes (cdk2/e).

GSK3B (Glycogen synthase kinase-3 beta) down-regulates the activity of CHEK1 (indirect).
  Evidence (PMID 24260231; Mus musculus): Involvement of GSK3 Inhibition by the PI3K/Akt Pathway in Regulation of Etoposide-induced Chk1 Activation. GSK3ß regulates etoposide-induced Chk1 activation. GSK3 inhibitors, including LiCl and SB216763, restored the sustained Chk1 activation and mitigated apoptosis in cells treated with etoposide and the inhibitors for aberrant kinases, PI3K, or Akt. Thus, proteasomal degradation of Chk1 as well as GSK3 activation may be involved in negative regulation of etoposide-induced Chk1 by imatinib in these cells.

GSK3B up-regulates the activity of TP53 by phosphorylation at Ser33 (LPENNVLsPLPSQAM).
  Evidence (PMID 11483158; Homo sapiens): Glycogen synthase kinase3 beta phosphorylates serine 33 of p53 and activates p53's transcriptional activity.

GSK3B represses the expression of CDC25A by phosphorylation at Ser76 (SNLQRMGsSESTDSG).
  Evidence (PMID 20348946; Homo sapiens, HeLa cell): Here, we report that casein kinase 1 alpha (ck1alpha) phosphorylates cdc25a on both s79 and s82 in a hierarchical manner requiring prior phosphorylation of s76 by chk1 or gsk-3beta. This facilitates beta-trcp binding and ubiquitin-mediated proteolysis of cdc25a

GSK3B destabilizes CDKN1A by phosphorylation at Ser114 (EEDHVDLsLSCTLVP).
  Evidence (PMID 17283049; Homo sapiens, MCF-7 cell): Glycogen synthase kinase 3beta phosphorylates p21waf1/cip1 for proteasomal degradation after uv irradiationhere, we show that ser-114 phosphorylation of p21 protein by glycogen synthase kinase 3beta (gsk-3beta) is required for its degradation in response to uv irradiation

GSK3B stabilizes CDKN1B by phosphorylation at Ser160 (KRPATDDsSTQNKRA), Ser161 (RPATDDSsTQNKRAN).
  Evidence (PMID 21439087; Homo sapiens): GSK-3β phosphorylates p27 Kip1 at S160 and S161, resulting in increased p27 Kip1 stability [ xref ].

GSK3B destabilizes SMAD3 by phosphorylation at Thr66 (NVNTKCItIPRSLDG).
  Evidence (PMID 18172167; Homo sapiens): Mechanistically, axin facilitates gsk3-beta-mediated phosphorylation of smad3 at thr66, which triggers smad3 ubiquitination and degradation.

GSK3B up-regulates the activity of GSK3B by phosphorylation at Tyr216 (RGEPNVSyICSRYYR).
  Evidence (PMID 14570592; Homo sapiens, HEK-293 cell): However, in the present study, we clearly demonstrate that GSK3_ is capable of catalysing the autophosphorylation of Tyr216 in vitro.
  Evidence (PMID 20331603; Homo sapiens): Phosphorylation of the residue Tyrosine in 216 position results in the constitutive activity of GSK-3beta and believed to be important target for signal transduction.

GSK3B destabilizes MYC by phosphorylation at Thr58 (KKFELLPtPPLSPSR).
  Evidence (PMID 11018017; Rattus norvegicus): Phosphorylation of Thr 58, likely mediated by GSK-3 but dependent on the prior phosphorylation of Ser 62, is associated with degradation of Myc.
  Evidence (PMID 16023596; Homo sapiens): Similar to c-myc, we report here that phosphorylation of c-jun by gsk3 creates a high-affinity binding site for the e3 ligase fbw7, which targets c-jun for polyubiquitination and proteasomal degradation.
  Evidence (PMID 14563837; Homo sapiens): Conversely, overexpression of gsk-3 alpha or gsk-3 beta enhances thr-58 phosphorylation and ubiquitination of c-myc

GSK3B destabilizes CyclinD/CDK4 (complex) by phosphorylation; regulator modified by phosphorylation:Ser9.
  Evidence (PMID 23552696; Homo sapiens): Active AKT, a common mediator of cell survival signals induced by radiation through multiple intracellular signaling pathways,11, 12 suppresses apoptosis. AKT positively regulates cyclin D1 expression through inactivation of glycogen synthase kinase 3_ (GSK3_). The AKT-mediated phosphorylation of glycogen synthase kinase 3_ on serine9 decreases its kinase activity for Thr286 of cyclin D1, which inhibits the nuclear export and the cytoplasmic proteasomal degradation of cyclin D1

PRKDC (DNA-dependent protein kinase catalytic subunit) up-regulates the activity of AKT (protein family) by phosphorylation at Ser473 (RPHFPQFsYSASGTA).
  Evidence (PMID 18439899; Homo sapiens, HUVEC cell): DNA-PK phosphorylates HM Ser473 of PKB. However, we also noted similar patterns in T loop Thr308 phosphorylation after _-IR []his function is apparently restricted to the PKBalpha isoform

PRKDC down-regulates the activity of ATM by phosphorylation at Ser1987 (GSQSTTIsSLSEKSK).
  Evidence (PMID 32832608; Homo sapiens): It has also been reported that DNA-PKcs could inhibit ATM activity by directly phosphorylating ATM at T86 / T373 and T1985 / S1987 / S1988 sites . It has also been reported that DNA-PKcs could inhibit ATM activity by directly phosphorylating ATM at T86 and T373 and T1985/S1987/S1988 sites.

PRKDC up-regulates CHEK2 by phosphorylation at Thr68 (SSLETVStQELYSIP).
  Evidence (PMID 15668230; Homo sapiens): We have found that dna-pk is the major constituent of an activity present in extracts of mammalian cells that phosphorylates chk2. Our results suggest that hypophosphorylated chk2 can be phosphorylated at thr68 by dna-pk in vitro.

PRKDC up-regulates TP53 by phosphorylation at Ser15 (PSVEPPLsQETFSDL).
  Evidence (PMID 9363941; Homo sapiens): We demonstrate that phosphorylation of p53 at serines 15 and 37 impairs the ability of mdm2 to inhibit p53-dependent transactivation. We present evidence that these effects are most likely due to a conformational change induced upon phosphorylation of p53. Our studies provide a plausible mechanism by which the induction of p53 can be modulated by dna-pk (or other protein kinases with similar specificity) in response to dna damage.

PRKDC down-regulates PRKDC by phosphorylation at Thr3950 (GHAFGSAtQFLPVPE).
  Evidence (PMID 17189255; Homo sapiens): Ir-induced dna-pkcs phosphorylation at thr-2609 and ser-2056, however, exhibits distinct kinetics indicating that they are differentially regulated. Although dna-pkcs autophosphorylates itself at ser-2056 after ir, we have reported here that atm mediates dna-pkcs phosphorylation at thr-2609 as well as at the adjacent (s/t)q motifs within the thr-2609 cluster.

PRKDC up-regulates the activity of PRKDC by phosphorylation at Ser2624 (QTRTQEGsLSARWPV), Thr2620 (QGTLQTRtQEGSLSA), Ser3205 (TPLPEDNsMNVDQDG), Thr2609 (LTPMFVEtQASQGTL), Thr2647 (QQHDFTLtQTADGRS), Ser2612 (MFVETQAsQGTLQTR), Thr2638 (VAGQIRAtQQQHDFT).
  Evidence (PMID 12186630; in vitro): We have identified seven in vitro autophosphorylation sites in DNA-PKcs. Six of these sites (Thr2609, Ser2612, Thr2620, Ser2624, Thr2638 and Thr2647) are clustered in a region of 38 amino acids in the central region of the protein. Five of these sites (Thr2609, Ser2612, Thr2638, Thr2647 and Ser3205) are conserved between six vertebrate species. Moreover, we show that DNA-PKcs is phosphorylated in vivo at Thr2609, Ser2612, Thr2638 and Thr2647 in okadaic acid-treated human cells.   Thus phosphorylation of DNA-PKcs at one or more of the autophosphorylation sites identified in this study is likely to be required for DNA-PKcs function.

PRKDC up-regulates PRKDC by phosphorylation at Ser2056 (VQSYSYSsQDPRPAT), Thr2609 (LTPMFVEtQASQGTL).
  Evidence (PMID 17189255; Homo sapiens): Ir-induced dna-pkcs phosphorylation at thr-2609 and ser-2056, however, exhibits distinct kinetics indicating that they are differentially regulated. Although dna-pkcs autophosphorylates itself at ser-2056 after ir, in addition, our data suggest that dna-pkcs- and atm-mediated dna-pkcs phosphorylations are cooperative and required for the full activation of dna-pkcs and the subsequent dsb repair.
  Evidence (PMID 17189255; Homo sapiens): Ir-induced dna-pkcs phosphorylation at thr-2609 and ser-2056, however, exhibits distinct kinetics indicating that they are differentially regulated. Although dna-pkcs autophosphorylates itself at ser-2056 after ir, we have reported here that atm mediates dna-pkcs phosphorylation at thr-2609 as well as at the adjacent (s/t)q motifs within the thr-2609 cluster.

PRKDC up-regulates the activity of ABL1 by phosphorylation.
  Evidence (PMID 9109492; Homo sapiens): We show that DNA-PK phosphorylates and activates c-Abl in vitro.

SMAD3 (SMAD family member 3) up-regulates the activity of SMAD3 by binding.
  Evidence (PMID 9670020; Chlorocebus aethiops): Smad2 and Smad3 form homo-oligomers upon phosphorylation by the constitutively active TGF-beta type I receptor, and this oligomerization does not require Smad4

SMAD3 represses the expression of CDC25A by transcriptional regulation (indirect).
  Evidence (PMID 22740686; Homo sapiens, T-lymphocyte): PD-1 also inhibited phosphorylation of the transcription factor Smad3, which increased its activity. These events induced additional inhibitory checkpoints in the cell cycle by increasing the abundance of the G(1) phase inhibitor p15(INK4) and repressing the Cdk-activating phosphatase Cdc25A

SMAD3 represses the expression of MYC by transcriptional regulation.
  Evidence (PMID 14993291; Homo sapiens): Smad3 is required for both tgf-beta-induced repression of c-myc and subsequent growth arrest in keratinocytes
  Evidence (PMID 11689553; Homo sapiens): Down-regulation of c-Myc is a critical event for growth inhibition induced by transforming growth factor-β (TGF-β) and is frequently impaired in cancer cells. We determined a Smad-responsive element in the c-mycpromoter.

MDM2 (E3 ubiquitin-protein ligase Mdm2) destabilizes TP53 by ubiquitination.
  Evidence (PMID 10935507; Homo sapiens): Many posttranslational modifications of p53, such as phosphorylation, dephosphorylation, acetylation and ribosylation, have been shown to occur following cellular stress. Some of these modifications may activate the p53 protein, interfere with MDM2 binding and/or dictate cellular localization of p53.
  Evidence (PMID 22337874; Homo sapiens): The E3 ubiquitin ligase, MDM2, uses a dual-site mechanism to ubiquitinate and degrade the tumor suppressor protein p53, involving interactions with the N-terminal hydrophobic pocket and the acidic domain of MDM2.
  Evidence (PMID 23150757; Homo sapiens): Dual Roles of MDM2 in the Regulation of p53: Ubiquitination Dependent and Ubiquitination Independent Mechanisms of MDM2 Repression of p53 Activity

MDM2 destabilizes RB1 by ubiquitination.
  Evidence (PMID 15577944; Homo sapiens): In this study, we found that Mdm2, a ubiquitin ligase for p53, promoted ubiquitin-dependent degradation of pRB

MDM2 represses the expression of CDKN1A (indirect).
  Evidence (PMID 18292944; Homo sapiens): Overexpression of hdm2 resulted in a decrease in the level of p21waf1

MDM2 destabilizes CDKN1A by binding.
  Evidence (PMID 14761977; Homo sapiens, PC-3 cell): MDM2 facilitates p21 degradation independent of ubiquitination and the E3 ligase function of MDM2. Instead, MDM2 promotes p21 degradation by facilitating binding of p21 with the proteasomal C8 subunit. The physical interaction between p21 and MDM2 was demonstrated both in vitro and in vivo with the binding region in amino acids 180-298 of the MDM2 protein.

E2F1 (Transcription factor E2F1) increases the expression of ATM by transcriptional regulation (indirect).
  Evidence (PMID 22832221; Homo sapiens): Brca1/e2f1/ctipbinding to atm promoter activates atm transcription.

E2F1 increases the expression of CDC25A by transcriptional regulation (indirect).
  Evidence (PMID 11154267; Homo sapiens, MCF-7 cell): Expression of Cdc25A is transcriptionally regulated by Myc and E2F-1 , both of which are expressed in MCF-7 cells in response to estrogen

E2F1 up-regulates G1/S_transition (phenotype) (indirect).
  Evidence (PMID 21524151; Homo sapiens): In its hypophosphorylated state, pRb binds transcription factors of the E2F family which are required for cell cycle progression. As the level of CyclinD/Cdk4/6 complexes increases, pRb becomes phosphorylated and progression through G1 occurs. At a critical level of phosphorylation, E2F is released from pRb. This activates the transcription of CyclinE which complexes with Cdk2 to fully release pRb repression by further phosphorylation, establishing a positive feedback loop. E2F further promotes the transcription of S-phase genes. Thus, CyclinD/Cdk4/6 and CyclinE/Cdk2 together regulate S-phase entry via phosphorylating pRb, which controls pRb binding to E2F

E2F1 increases the expression of CyclinE/CDK2 (complex) by transcriptional regulation (indirect).
  Evidence (PMID 8649818; Homo sapiens): We have found that cell cycle regulation of cyclin E transcription is mediated by E2F binding sites present in the promoter. The activity of this promoter can be regulated negatively by pRB.

RAD51 (DNA repair protein RAD51 homolog 1) up-regulates DNA_repair (phenotype) (indirect).
  Evidence (PMID 27660832): Rad51 is a key component of homologous recombination (HR) to repair DNA double-strand breaks and it forms Rad51 recombinase filaments of broken single-stranded DNA to promote HR. In addition to its role in DNA repair and cell cycle progression, Rad51 contributes to the reprogramming process during the generation of induced pluripotent stem cells

MYC (Myc proto-oncogene protein) represses the expression of CDKN1B by transcriptional regulation (indirect).
  Evidence (PMID 11313917; Homo sapiens, breast cancer cell, T-lymphocyte, muscle, smooth muscle): P27(kip1) gene is a target of transcriptional repression by c-myc.

MYC represses the expression of CDKN1A by transcriptional regulation.
  Evidence (PMID 12835716; Homo sapiens): C-myc also directly represses transcription of cdk kinase inhibitors including p27kip1, p21cip1, p15ink4b and p16ink4a
  Evidence (PMID 20551174; Homo sapiens, lymphoma cell): In tissue culture, ectopic expression of Myc suppresses the cell cycle arrest that occurs in response to several anti-mitogenic signals such as transforming growth factor β (TGFβ), since Myc represses expression of the cyclin-dependent kinase inhibitors (CKIs) p15ink4b, p21cip1, and p57kip2 via interaction with Miz1

MYC increases the expression of CDC25A by transcriptional regulation.
  Evidence (PMID 11154267; Homo sapiens): Expression of Cdc25A is transcriptionally regulated by Myc and E2F-1 , both of which are expressed in MCF-7 cells in response to estrogen

MYC down-regulates the activity of SMAD3 by binding.
  Evidence (PMID 11804592; Homo sapiens): Through its direct interaction with smads, c-myc binds to the sp1-smad complex on the promoter of the p15(ink4b) gene, thereby inhibiting the tgf-beta-induced transcriptional activity of sp1 and smad/sp1-dependent transcription of the p15(ink4b) gene. These results suggest that oncogenic c-myc promotes cell growth and cancer development partly by inhibiting the growth inhibitory functions of smads.

MYC represses the expression of CDKN2A by transcriptional regulation.
  Evidence (PMID 12835716; Homo sapiens): C-myc also directly represses transcription of cdk kinase inhibitors including p27kip1, p21cip1, p15ink4b and p16ink4a
  Evidence (PMID 20551174; Homo sapiens, lymphoma cell): In tissue culture, ectopic expression of Myc suppresses the cell cycle arrest that occurs in response to several anti-mitogenic signals such as transforming growth factor β (TGFβ), since Myc represses expression of the cyclin-dependent kinase inhibitors (CKIs) p15ink4b, p21cip1, and p57kip2 via interaction with Miz1

RAD52 (DNA repair protein RAD52 homolog) up-regulates DNA_repair (phenotype) (indirect).
  Evidence (PMID 27649245): Homologous recombination (HR) plays an important role in maintaining genomic integrity. It is responsible for repair of the most harmful DNA lesions, DNA double-strand breaks and inter-strand DNA cross-links. HR function is also essential for proper segregation of homologous chromosomes in meiosis, maintenance of telomeres, and resolving stalled replication forks. Defects in HR often lead to genetic diseases and cancer. Rad52 is one of the key HR proteins, which is evolutionarily conserved from yeast to humans  in mammals, Rad52 knockouts showed no significant DNA repair or recombination phenotype.  These new findings indicate an important backup role for Rad52, which complements the main HR mechanism in mammals.

HIPK2 (Homeodomain-interacting protein kinase 2) up-regulates TP53 by phosphorylation at Ser46 (AMDDLMLsPDDIEQW).
  Evidence (PMID 17210684; Homo sapiens): Based on all these observations, it is legitimate to suggest that axin and daxx seem to adopt both parallel routes and a convergent means to activate p53. In either case, hipk2 seems to be the protein kinase that catalyzes the ser46 phosphorylation.

HIPK2 up-regulates CDKN1B by phosphorylation at Ser10 (NVRVSNGsPSLERMD).
  Evidence (PMID 21715331; Homo sapiens): Homeodomain-interacting protein kinase-2 stabilizes p27(kip1) by its phosphorylation at serine 10 and contributes to cell motility

HIPK2 down-regulates the activity of MDM2 by phosphorylation.
  Evidence (PMID 16212962; Homo sapiens): HIPK2 inhibits both MDM2 gene and protein by, respectively, p53-dependent and independent regulations. This p53-independent effect is likely mediated by HIPK2 catalytic activity and we found that HIPK2 phosphorylates MDM2 in vitro.

HIPK2 up-regulates the activity of HIPK2 by phosphorylation at Ser882 (IVIPDTPsPTVSVIT), Thr880 (QTIVIPDtPSPTVSV).
  Evidence (PMID 24145406; Homo sapiens, HEK-293T cell): Here, we deciphered the molecular mechanism of HIPK2 activation and show its relevance for DNA damage-induced apoptosis in cellulo and in vivo. HIPK2 autointeracts and site-specifically autophosphorylates upon DNA damage at Thr880/Ser882. Autophosphorylation regulates HIPK2 activity and mutation of the phosphorylation-acceptor sites deregulates p53 Ser46 phosphorylation and apoptosis in cellulo.

MRE11/RAD50/NBS1 (complex: NBN, MRE11, RAD50) up-regulates DNA_repair (phenotype) (indirect).
  Evidence (PMID 17713585): The mre11_rad50_nbs1 (mrn) complex is among the earliest respondents to dna double-strand breaks (dsbs). Current emerging structural and biological evidence suggests that MRN has 3 coupled critical roles in DSB sensing, stabilization, signaling, and effector scaffolding: (1) expeditious establishment of protein--nucleic acid tethering scaffolds for the recognition and stabilization of DSBs; (2) initiation of DSB sensing, cell-cycle checkpoint signaling cascades, and establishment of epigenetic marks via the ATM kinase; and (3) functional regulation of chromatin remodeling in the vicinity of a DSB.

MRE11/RAD50/NBS1 (complex) up-regulates Mitotic_checkpoint (phenotype) (indirect).
  Evidence (PMID 17713585): The mre11_rad50_nbs1 (mrn) complex is among the earliest respondents to dna double-strand breaks (dsbs). Current emerging structural and biological evidence suggests that MRN has 3 coupled critical roles in DSB sensing, stabilization, signaling, and effector scaffolding: (1) expeditious establishment of protein--nucleic acid tethering scaffolds for the recognition and stabilization of DSBs; (2) initiation of DSB sensing, cell-cycle checkpoint signaling cascades, and establishment of epigenetic marks via the ATM kinase; and (3) functional regulation of chromatin remodeling in the vicinity of a DSB.

CyclinE/CDK2 (complex: CCNE2, CDK2) down-regulates the activity of RB1 by phosphorylation at Ser608 (TAADMYLsPVRSPKK).
  Evidence (PMID 10207050; C-33A cell): In the present assay, ΔP3,4HA repressed E2F-mediated transcription similarly to wild-type pRB, suggesting that phosphorylation at other sites on ΔP3,4HA can disrupt its interaction with E2F and that these two sites are not sufficient to regulate E2F binding on DNA. This result is consistent with another report which showed that mutation of the human sites 8 and 9 (human Ser608 and Ser612) repressed E2F-mediated transcription to the same level as wild-type pRB (2).   Surprisingly, no one CDK site regulated the interaction of pRB with E2F when E2F was bound to DNA. Instead, disruption of transcriptional repression resulted from accumulation of phosphate groups on the RB molecule.

CyclinE/CDK2 (complex) up-regulates G1/S_transition (phenotype) (indirect).
  Evidence (PMID 21524151; Homo sapiens): In its hypophosphorylated state, pRb binds transcription factors of the E2F family which are required for cell cycle progression. As the level of CyclinD/Cdk4/6 complexes increases, pRb becomes phosphorylated and progression through G1 occurs. At a critical level of phosphorylation, E2F is released from pRb. This activates the transcription of CyclinE which complexes with Cdk2 to fully release pRb repression by further phosphorylation, establishing a positive feedback loop. E2F further promotes the transcription of S-phase genes. Thus, CyclinD/Cdk4/6 and CyclinE/Cdk2 together regulate S-phase entry via phosphorylating pRb, which controls pRb binding to E2F

CyclinB/CDK1 (complex: CDK1, CCNB1) up-regulates CDC25A by phosphorylation at Ser116 (PQKLLGCsPALKRSH).
  Evidence (PMID 12411508; Homo sapiens): Mitotic stabilization of cdc25a reflects its phosphorylation on ser17 and ser115 by cyclin b-cdk1, modifications required to uncouple cdc25a from its ubiquitin-proteasome-mediated turnover.

CyclinB/CDK1 (complex) down-regulates Mitotic_checkpoint (phenotype) (indirect).
  Evidence (PMID 15549093): The critical target of the G2 checkpoint is the mitosis-promoting activity of the cyclin B/CDK1 kinase, whose activation after various stresses is inhibited by ATM/ATR, CHK1/CHK2 and/or p38-kinase-mediated subcellular sequestration, degradation and/or inhibition of the CDC25 family of phosphatases that normally activate CDK1 at the G2/M boundary

CyclinB/CDK1 (complex) up-regulates G2/M_transition (phenotype) (indirect).
  Evidence (PMID 15549093): The critical target of the G2 checkpoint is the mitosis-promoting activity of the cyclin B/CDK1 kinase, whose activation after various stresses is inhibited by ATM/ATR, CHK1/CHK2 and/or p38-kinase-mediated subcellular sequestration, degradation and/or inhibition of the CDC25 family of phosphatases that normally activate CDK1 at the G2/M boundary

CyclinD/CDK4 (complex: CDK4, CCND1) down-regulates the activity of RB1 by phosphorylation at Ser780 (STRPPTLsPIPHIPR), Thr356 (DSFETQRtPRKSNLD), Ser788 (PIPHIPRsPYKFPSS), Thr826 (LPTPTKMtPRSRILV), Ser795 (SPYKFPSsPLRIPGG), Thr5 (tPRKTAAT).
  Evidence (PMID 23336272; Homo sapiens, breast cancer cell): Cyclin d1 is known to activate cdk4, which then phosphorylates the rb protein, leading to cell cycle progression.
  Evidence (PMID 9139732; in vitro): In summary, we have shown evidence that CDK4-cyclin D1 phosphorylates Thr5, Ser249, Thr252, Thr356, Thr373, Ser788, Ser795, Ser807, Ser811, and Thr826 of pRB.
  Evidence (PMID 9139732; Homo sapiens): We demonstrate that phosphorylation by either cdk2-cyclin a, which phosphorylates t821, or cdk4-cyclin d1, which phosphorylates threonine 826, can disable prb for subsequent binding of an lxcxe protein.

CyclinD/CDK4 (complex) down-regulates BRCA1 by phosphorylation at Ser632 (LVVSRNLsPPNCTEL).
  Evidence (PMID 17334399; Homo sapiens, breast cancer cell): In particular, we have identified ser 632 of brca1 as a cyclin d1/cdk4 phosphorylation site in vitro. Using chromatin immunoprecipitation assays, we observed that the inhibition of cyclin d1/cdk4 activity resulted in increased brca1 dna binding at particular promoters in vivo.

CyclinD/CDK4 (complex) destabilizes CDC25A by phosphorylation at Ser88 (DSGFCLDsPGPLDSK), Ser40 (ASAAGGLsPVTNLTV).
  Evidence (PMID 28192398; Homo sapiens, A-431 cell): We demonstrate that CyclinD-CDK4/CDK6 complexes mediate the phosphorylation of CDC25A on Ser40 during G1 and that these complexes directly phosphorylate this residue in vitro. Importantly, we also find that CyclinD1-CDK4 decreases CDC25A stability in a ßTrCP-dependent manner and that Ser40 and Ser88 phosphorylations contribute to this regulation.

G1/S_transition (phenotype) up-regulates DNA_replication (phenotype) (indirect).
  Evidence (PMID 21524151; Homo sapiens): In addition to the successive phosphorylation of pRb by active Cyclin/Cdk complexes, other factors can also impact upon S-phase entry Subsequently, the initiation of replication requires the formation of a pre-initiation complex (pre-IC) that is initiated by phosphorylation of Mcm2-7 by CyclinE/Cdk2 and DDK (Dbf4- and Drf1-dependent kinase) and recruitment of Cdc45 onto the chromatin (Figure 1). This recruitment is thought to be the critical step for the activation of the Mcm2-7 helicase activity and replication initiation. Finally, unwinding of the chromatin enables DNA-polymerase _ to initiate DNA synthesis and DNA-polymerase _ to continue replication

CDKN2A (Cyclin-dependent kinase inhibitor 2A) down-regulates the activity of CyclinD/CDK4 (complex) by binding.
  Evidence (PMID 8891723; Homo sapiens): The first group, including p16ink4a, p15ink4b,p18ink4cand p19ink4d, is specific for the g1 cdks,cdk4and cdk6, inhibiting the kinase activity of cyclin d/cdk4-cdk6 complexes on prb.
  Evidence (PMID 11154267; Homo sapiens): Overexpression of p16INK4a in cells with functional pRb results in inhibition of both Cdk4- and Cdk6-associated kinase activity and pRb phosphorylation, with subsequent cell cycle arrest (46, 50). In addition, inhibition of D cyclin-Cdk4 complex formation by p16INK4a prevents sequestration of p21Cip1 and p27Kip1 by these complexes in early G1, leading to suppression of cyclin E-Cdk2 activity

Genes: ABL1, AKT1, AKT2, AKT3, ATM, ATR, BRCA1, BUB1, CCNB1, CCND1, CCNE2, CDC25A, CDK1, CDK2, CDK4, CDKN1A, CDKN1B, CDKN2A, CHEK1, CHEK2, E2F1, GSK3B, HIPK2, MDM2, MRE11, MYC, NBN, PRKDC, RAD50, RAD51, RAD52, RB1, SMAD3, TP53